Schematic showing the proposed interaction of NAMPT and PD-L1 and their dual targeting by LZFPN-90
The regulatory relationship between NAMPT and PD-L1 in cancer and identification of a dual-targeting inhibitor. Yuan Yang, et al. EMBO Mol Med. 2024 Apr;16(4):885-903. PMC11018795, F8

(Left) Inhibition of PD-1/PD-L1 interactions induces NAMPT expression through the HIF-1α/glycolysis pathway. (Middle) Inhibition of NAMPT promotes PD-L1 expression by regulating SIRT epigenetics. (Right) LZFPN-90 hinders PD-1/PD-L1 interactions and NAMPT activity and affects multiple malignant phenotypes.

Automatic matches of the figure's words to Homo sapiens gene names (unchecked): NAMPT, CD274, TNF, PDCD1, RPL17, ADCY1, ADCY2, ADCY3, ADCY4, ADCY5, ADCY6, ADCY7, ADCY8, ADCY9, ADCY10, RELA, SYT1, GORASP1, WNK1, STAC3, SNCA, SPATA2
